TLR8-AS1 (Homo sapiens): relations recorded in Comparative Toxicogenomics Database

TLR8-AS1 is affected by N,N-diethyl-m-toluamide [PMID 28991164]; fipronil [PMID 28991164].